Pyruvate fermentation to lactate in Latilactobacillus sakei (Lactobacillus sakei)

Class: Fermentation

Sub-pathway: (S)-lactate from pyruvate
Step 1 of 1: L-lactate dehydrogenase, gene ldh, UniProt P50934, EC 1.1.1.27
  (S)-lactate + NAD(+) = pyruvate + NADH + H(+) [RHEA:23444]
  Regulation: Allosterically activated by fructose 1,6-bisphosphate (FBP).
  Location: Cytoplasm
  Function: Catalyzes the conversion of lactate to pyruvate.
  Evidence for the pathway: by sequence model
